RHEA:11796: ecdysone oxidase

Enzyme classification: EC 1.1.3.16, ecdysone oxidase
Equation: ecdysone + O2 = 3-dehydroecdysone + H2O2
Left side:
- ecdysone: CHEBI:16688; formula C27H44O6, charge 0; SMILES C[C@H]([C@H](O)CCC(C)(C)O)[C@H]1CC[C@@]2(O)C3=CC(=O)[C@@H]4C[C@@H](O)[C@@H](O)C[C@]4(C)[C@H]3CC[C@]12C
- O2 [dioxygen]: CHEBI:15379; formula O2, charge 0; SMILES O=O
Right side:
- 3-dehydroecdysone: CHEBI:17058; formula C27H42O6, charge 0; SMILES C[C@H]([C@H](O)CCC(C)(C)O)[C@H]1CC[C@@]2(O)C3=CC(=O)[C@@H]4CC(=O)[C@@H](O)C[C@]4(C)[C@H]3CC[C@]12C
- H2O2 [hydrogen peroxide]: CHEBI:16240; formula H2O2, charge 0; SMILES OO
Reaction SMILES (left to right): [H][C@@]12C[C@@H](O)[C@@H](O)C[C@]1(C)[C@@]1([H])CC[C@@]3(C)[C@@](O)(CC[C@]3([H])[C@H](C)[C@H](O)CCC(C)(C)O)/C1=C/C2=O.O=O>>[H][C@@]12CC(=O)[C@@H](O)C[C@]1(C)[C@@]1([H])CC[C@@]3(C)[C@@](O)(CC[C@]3([H])[C@H](C)[C@H](O)CCC(C)(C)O)/C1=C/C2=O.[H]OO[H]
Status: approved, chemically balanced.
Gene Ontology function: GO:0047875 ecdysone oxidase activity
Cross-references: MetaCyc ECDYSONE-OXIDASE-RXN; KEGG R02373

Enzymes curated in Swiss-Prot (3 proteins, 3 organisms):
- Bombyx mori (Silk moth): EO, Ecdysone oxidase (H6AGY0; physiological direction left-to-right; experimental; PMID:22215981, PMID:26041352, PMID:30262999)
- Drosophila melanogaster (Fruit fly): Eo, Ecdysone oxidase (Q9VY01; physiological direction left-to-right; experimental; PMID:15813704)
- Spodoptera littoralis (Egyptian cotton leafworm): Ecdysone oxidase (Q95NZ0; physiological direction left-to-right; experimental; PMID:11373299)

Literature: PMID:297
